MNXR116245: REDUCEDFAD-RXN.c

Reaction: FADH2 (MNXM1105762) = FAD (MNXM1364149) + 2 e(-) (MNXM861)
Not balanced or not checked.
Compounds:
- FADH2 (MNXM1105762; chebi:58307), C27H33N9O15P2, charge -2, SMILES CC1=CC2=C(C=C1C)N(C[C@H](O)[C@H](O)[C@H](O)COP(=O)([O-])OP(=O)([O-])OC[C@H]1O[C@@H](N3C=NC4=C3N=CN=C4N)[C@H](O)[C@@H]1O)C1=C(N2)C(=O)NC(=O)N1
- FAD (MNXM1364149; chebi:57692), C27H33N9O15P2, charge 0, SMILES CC1=CC2=C(C=C1C)N(C[C@H](O)[C@H](O)[C@H](O)COP(=O)(O)OP(=O)(O)OC[C@H]1O[C@@H](N3C=NC4=C3N=CN=C4N)[C@H](O)[C@@H]1O)C1=NC(=O)NC(=O)C1=N2
- e(-) (MNXM861; chebi:10545)

The same reaction in each source database:
- MetaCyc REDUCEDFAD-RXN: FAD + 3 H+ + 2 E- => FADH2
- ModelSEED rxn20770 (REDUCEDFAD-RXN.c): FAD + 2 H+ + 2 e- = FADH2
